Relations of Homo sapiens DAB2 in Comparative Toxicogenomics Database, through Pathway Commons
This database curates links between chemicals and genes. Its gene-to-gene pairs are inferred by rule, often only because both genes are linked to the same chemical, so the cited papers may not show a direct effect.

DAB2 has its expression controlled by NOG [PMID 27188386]; PPARA [PMID 19710929]; TGFB1 [PMID 30165855].
DAB2 is affected by (-)-epigallocatechin 3-gallate [PMID 22079256]; 17beta-estradiol [PMID 19484750, 19619570, 22574217, 28711546, 30165855, 31614463 and 1 more]; 2,2',4,4'-Tetrabromodiphenyl ether [PMID 31675489]; 2,3,7,8-tetrachlorodibenzodioxine [PMID 18691609, 19619570, 19933214, 20106945, 21632981, 33387578 and 2 more]; 2,4-dibromophenyl 2,4,6-tribromophenyl ether [PMID 31675489]; 3,3',5,5'-tetrabromobisphenol A [PMID 31675489]; Arsenic [PMID 32525701]; Arsenic Trioxide [PMID 22521957, 28786057]; Bisphenol B [PMID 34186270]; FR900359 [PMID 37730182]; Gold [PMID 29705079]; N-methyl-N'-nitro-N-nitrosoguanidine [PMID 12634122, 12773770]; S-(1,2-dichlorovinyl)-L-cysteine [PMID 35811015]; afimoxifene [PMID 16849584]; all-trans-retinoic acid [PMID 16788091, 17138961, 18230668, 21934132, 23830798]; benzo[a]pyrene [PMID 20106945, 21632981, 26238291, 27901495]; benzo[a]pyrene diol epoxide I [PMID 19150397, 20018196]; bisphenol A [PMID 25181051, 28505145, 29275510, 30951980, 31601247, 33296240 and 1 more]; cadmium atom [PMID 24376830]; cadmium dichloride [PMID 12634122]; caffeine [PMID 35688186]; clozapine [PMID 36482696]; cobalt dichloride [PMID 19320972]; cosmetic [PMID 33325755]; crocidolite asbestos [PMID 25351596].
DAB2 is affected by cyclosporin A [PMID 27989131]; cytarabine [PMID 21198554]; decabromodiphenyl ether [PMID 31675489]; dichloroacetic acid [PMID 33405312]; dichromium trioxide [PMID 12634122]; dorsomorphin [PMID 27188386]; doxorubicin [PMID 29803840]; ethanol [PMID 23378141]; exemestane [PMID 17254854]; flame retardant [PMID 33325755]; fragrance [PMID 24768652]; fulvestrant [PMID 31601247]; hexadecanoic acid [PMID 28073184]; hydrogen peroxide [PMID 18951874, 20044591]; ivermectin [PMID 32959892]; juglone [PMID 12881709]; lead diacetate [PMID 12634122]; lipopolysaccharide [PMID 35811015]; methylarsonous acid [PMID 24625837]; nickel atom [PMID 24768652, 25583101]; nickel dichloride [PMID 17312168]; okadaic acid [PMID 12881709]; perfluorooctanoic acid [PMID 33325755]; phenobarbital [PMID 19159669]; phenylmercury acetate [PMID 26272509, 27188386].
DAB2 is affected by phytoestrogen [PMID 33325755]; pirinixic acid [PMID 19710929]; plasticiser [PMID 33325755]; potassium chromate [PMID 22079256]; quercetin [PMID 21632981]; seliciclib [PMID 12881709]; silicon dioxide [PMID 22431001, 25351596]; sodium arsenite [PMID 12634122]; sodium dichromate [PMID 17685462]; sulforaphane [PMID 31838189]; sunitinib [PMID 31533062]; testosterone enanthate [PMID 17440010]; theophylline [PMID 18951874]; trichostatin A [PMID 24935251]; triclosan [PMID 30510588]; tris(2-butoxyethyl) phosphate [PMID 29024780]; urethane [PMID 28818685]; valproic acid [PMID 15901671, 25979313, 29154799].